eisosome protein 1
KEGG ortholog K27386
Symbol: EIS1

Functional classification
KEGG Orthology (KO) > Brite Hierarchies > Protein families: signaling and cellular processes > Transporters
Transporters > Other transporters > Accessory factors involved in transport

Genes in model organisms
Saccharomyces cerevisiae (budding yeast): EIS1

Cross-references
COG: COG1196
TC: 8.A.148.1

References
Aguilar PS et al. A plasma-membrane E-MAP reveals links of the eisosome with sphingolipid metabolism and endosomal trafficking. Nat Struct Mol Biol 17:901-8 (2010) doi:10.1038/nsmb.1829
